Pathway figure: Non small cell lung cancer KEGG pathway
Paper: MiRNA therapeutics based on logic circuits of biological pathways. Valeria Boscaino, et al. BMC Bioinformatics. 2019;20(Suppl 9):344. PMC6873406, Fig. 9
Text mining of the figure suggests these Homo sapiens genes: FHIT, BAD, CASP9, EGFR, ERBB2, BAX, POLK, JAK3, RASSF1, DAO

Caption: Non small cell lung cancer KEGG pathway. The KEGG non-small cell lung cancer pathway is shown. The figure shows all KEGG relationships of activation, inhibition, combined activation and macromolecular complex activation. Indirect and missing interaction are also shown
